A compound

## Properties
* Formula: C37H45NO4
* Exact mass: 567.3349
* Mol weight: 567.76

## Reactions
* beta-Paxitriol <=> this compound (R10566)

## Pathways
* Indole diterpene alkaloid biosynthesis (map00403)

## Classification
* Natural toxins > Fungal toxins > Mycotoxins > Indole diterpene alkaloids

This compound is Penitrem D.
KEGG compound C20596

## Cross-references
* CAS: 78213-64-6
* PubChem: 254741165
